A biochemical reaction

[Equation]
Phenol + Oxygen + NADPH + H+ <=> Catechol + NADP+ + H2O

[Compounds]
  H2O (C00001, H2O)
  NADPH (C00005, C21H30N7O17P3)
  NADP+ (C00006, C21H29N7O17P3)
  Oxygen (C00007, O2)
  H+ (C00080, H)
  Catechol (C00090, C6H6O2)
  Phenol (C00146, C6H6O)

[Substrate-product pairs]
  NADPH / NADP+ (RC00001)
  Catechol / Phenol (RC00046)

[Pathways]
  Aminobenzoate degradation (map00627)
  Microbial metabolism in diverse environments (map01120)

The reaction described above: phenol,NADPH:oxogen oxidoreductase (2-hydroxylating)
KEGG reaction R00815

[Enzymes]
  phenol 2-monooxygenase (NADPH) (EC 1.14.13.7)

[Orthologs]
  phenol 2-monooxygenase (NADPH) (K03380)

[Cross-references]
  RHEA: 17064
